SMAD2 (SMAD family member 2)
Homo sapiens, OmniPath curated transcription factor targets

Targets, with the resources that list them (10):
- AHR (aryl hydrocarbon receptor): CollecTRI, TFactS, TRRUST; PMID 11259615
- SLC12A9 (solute carrier family 12 member 9): KEGG
- CDKN1A (cyclin dependent kinase inhibitor 1A): CollecTRI, ExTRI, GEREDB, KEGG, NTNU.Curated, TRRUST; PMID 10506225, 12200968, 14583455, 14762439, 17516505, 24052079, 9618481
- SMAD7 (SMAD family member 7): CollecTRI, ExTRI, NTNU.Curated, PAZAR, TFactS; PMID 10559222, 10753944, 10843994, 10887185, 15183844, 18923419
- CPAP (centrosome assembly and centriole elongation protein): KEGG
- NKX2-1 (NK2 homeobox 1): CollecTRI, ExTRI, NTNU.Curated, TRRUST; PMID 23259454
- SERPINE1 (serpin family E member 1): CollecTRI, ExTRI, NTNU.Curated, PAZAR, TFactS; PMID 11879191, 15198928, 19132220, 23063463, 18923419
- BCL2 (BCL2 apoptosis regulator): CollecTRI, TRRUST; PMID 24739390
- GLI1 (GLI family zinc finger 1): CollecTRI, TRRUST; PMID 24739390
- IL23R (interleukin 23 receptor): KEGG
